# Transmembrane guanylate cyclases
Organism: Homo sapiens
Source: HGNC, mainclass

Members (5):
GUCY2C, GUCY2D, GUCY2F, NPR1, NPR2